Curated chemical-gene interactions, Comparative Toxicogenomics Database
Organism: Homo sapiens

Interactions in context:
- [the compound binds to and results in decreased activity of GBA1 protein] which results in increased expression of SNCA protein (PMID 19576930)

Compound: conduritol epoxide (MeSH C011423)
